Organism: Schizosaccharomyces pombe (strain 972 / ATCC 24843) (Fission yeast)

Sub-pathway: putrescine from L-ornithine
Step 1 of 1: Ornithine decarboxylase, gene spe1, UniProt Q9UQW9, EC 4.1.1.17
  L-ornithine + H(+) = putrescine + CO2 [RHEA:22964]
  Cofactors: pyridoxal 5'-phosphate
  Regulation: Inhibited by antizyme (AZ) OAZ1 in response to polyamine levels. AZ inhibits the assembly of the functional homodimer by binding to ODC monomers and targeting them for ubiquitin-independent proteolytic destruction by the 26S proteasome.
  Location: Cytoplasm
  Function: Catalyzes the first and rate-limiting step of polyamine biosynthesis that converts ornithine into putrescine, which is the precursor for the polyamines, spermidine and spermine. Polyamines are essential for cell proliferation and are implicated in cellular processes, ranging from DNA replication to apoptosis.

Pathway: putrescine biosynthesis via L-ornithine pathway (amine and polyamine biosynthesis) in Schizosaccharomyces pombe (strain 972 / ATCC 24843) (Fission yeast).
